# Glycogenosis, Type IV. Amylopectinosis, Anderson Disease (SMP0000554, PW000530)

Organism: Homo sapiens
Category: Metabolite Pathway / Disease

## Description
Glycogen storage disease type IV, also called GSD IV, is a rare inborn error of metabolism (IEM) and autosomal recessive disorder caused by a defective 1,4-alpha-glucan-branching enzyme. 1,4-alpha-glucan-branching enzyme catalyzes the conversion of amylose into glycogen which is essential component for cells to build up bodies. Symptoms of the disorder happen mainly in infants, which include failure to thrive, loss weight, enlarged liver and spleen, etc. Treatment with strict dietary therapy is effective in some cases. It is estimated that GSD IV affects 1 in 600,000 to 800,000 individuals worldwide.

## Reactions
1. Transport: D-Maltose [Extracellular Space] => D-Maltose [Cytosol]
2. D-Maltose => 2 α-D-Glucose; catalysed by Glycogen debranching enzyme (AGL); in Cytosol
3. Transport: α-D-Glucose [Extracellular Space] => α-D-Glucose [Cytosol]
4. 4 α-D-Glucose => Glycogen; catalysed by Maltase-glucoamylase, intestinal (MGAM); in Extracellular Space
5. Transport: Glycogen [Extracellular Space] => Glycogen [Cytosol]
6. Phosphate + Glycogen => Amylose + Glucose 1-phosphate; catalysed by Glycogen phosphorylase, liver form (PYGL); EC 2.4.1.1; in Cytosol
7. Glucose 1-phosphate + Glyceric acid 1,3-biphosphate => α-D-Glucose 1,6-bisphosphate + 3-Phosphoglyceric acid; catalysed by Glucose 1,6-bisphosphate synthase (PGM2L1); EC 2.7.1.106; in Cytosol
8. Amylose => Glycogen; catalysed by 1,4-alpha-glucan-branching enzyme (GBE1); EC 2.4.1.18; in Cytosol
9. Glycogen => Dextrin; catalysed by Alpha-amylase 1 (AMY1A); EC 3.2.1.1; in Extracellular Space
10. Dextrin => 3 α-D-Glucose; catalysed by Maltase-glucoamylase, intestinal (MGAM); in Extracellular Space
11. Adenosine triphosphate + α-D-Glucose => Glucose 6-phosphate + Adenosine diphosphate; catalysed by Glucokinase (GCK); EC 2.7.1.2; in Cytosol
12. 4 Amylose => Glycogen + 2 α-D-Glucose; catalysed by Glycogen debranching enzyme (AGL); in Cytosol
13. Glucose 1-phosphate + Uridine triphosphate => Pyrophosphate + Uridine diphosphate glucose; catalysed by UTP--glucose-1-phosphate uridylyltransferase (UGP2); EC 2.7.7.9; in Cytosol
14. Uridine diphosphate glucose => Glucose 1-phosphate; catalysed by Phosphoglucomutase-1 (PGM1); EC 5.4.2.2; in Cell Membrane
15. Glucose 1-phosphate <=> Glucose 6-phosphate; catalysed by Phosphoglucomutase-1 (PGM1); EC 5.4.2.2; in Cytosol
16. Uridine diphosphate glucose => Amylose + Uridine 5'-diphosphate; catalysed by Glycogen [starch] synthase, liver (GYS2); EC 2.4.1.11; in Cytosol
17. 2 NAD + Uridine diphosphate glucose + Water => 2 NADH + Uridine diphosphate glucuronic acid; catalysed by UDP-glucose 6-dehydrogenase (UGDH); EC 1.1.1.22; in Cytosol
18. Uridine diphosphate glucuronic acid => Isovalerylglucuronide + Uridine 5'-diphosphate; catalysed by UDP-glucuronosyltransferase 2B11 (UGT2B11); EC 2.4.1.17; in Endoplasmic Reticulum
19. Water + Isovalerylglucuronide => D-Glucuronic acid + Alcohol; catalysed by Beta-glucuronidase (GUSB); EC 3.2.1.31; in Lysosome
20. D-Maltose => 2 α-D-Glucose; catalysed by Maltase-glucoamylase, intestinal (MGAM); in Cytosol
21. Sucrose + Water => D-Fructose + α-D-Glucose; catalysed by Sucrase-isomaltase, intestinal (SI); in Cytosol
22. Transport: D-Fructose [Extracellular Space] => D-Fructose [Cytosol]
23. D-Fructose + Adenosine triphosphate => Adenosine diphosphate + β-D-Fructose 6-phosphate; catalysed by Hexokinase-2 (HK2); EC 2.7.1.1; in Cytosol
24. β-D-Fructose 6-phosphate <=> Glucose 6-phosphate; catalysed by Glucose-6-phosphate isomerase (GPI); EC 5.3.1.9; in Cytosol

## Linked pathways
Glycolysis (SMP0000040) via Glucose 6-phosphate; Gluconeogenesis (SMP0000128) via Glucose 6-phosphate

## Proteins
Glucose 1,6-bisphosphate synthase (PGM2L1, Q6PCE3); Sucrase-isomaltase, intestinal (SI, P14410); UDP-glucuronosyltransferase 2B11 (UGT2B11, O75310); Glycogen debranching enzyme (AGL, P35573); Glycogen phosphorylase, liver form (PYGL, P06737); Beta-glucuronidase (GUSB, P08236); Hexokinase-2 (HK2, P52789); Glucokinase (GCK, P35557); Glucose-6-phosphate isomerase (GPI, P06744); Alpha-amylase 1 (AMY1A, P04745); UDP-glucose 6-dehydrogenase (UGDH, O60701); 1,4-alpha-glucan-branching enzyme (GBE1, Q04446); UTP--glucose-1-phosphate uridylyltransferase (UGP2, Q16851); Maltase-glucoamylase, intestinal (MGAM, O43451); Glycogen [starch] synthase, liver (GYS2, P54840); Phosphoglucomutase-1 (PGM1, P36871)

## Metabolites
3-Phosphoglyceric acid; Adenosine diphosphate; Adenosine triphosphate; Alcohol; Amylose; D-Fructose; D-Glucuronic acid; D-Maltose; Dextrin; Glucose 1-phosphate; Glucose 6-phosphate; Glyceric acid 1,3-biphosphate; Glycogen; Isovalerylglucuronide; NAD; NADH; Phosphate; Pyrophosphate; Sucrose; Uridine 5'-diphosphate; Uridine diphosphate glucose; Uridine diphosphate glucuronic acid; Uridine triphosphate; Water; α-D-Glucose; α-D-Glucose 1,6-bisphosphate; β-D-Fructose 6-phosphate

## References
PMID 5246692, PMID 22248338, PMID 23185017, PMID 8250948, PMID 8786021, PMID 2387591, PMID 10727272, PMID 14702039, PMID 1354840, PMID 1871135, PMID 1511800, PMID 16329100, PMID 1353958